Curated chemical-gene interactions, Comparative Toxicogenomics Database (part 5 of 5)
Organism: Homo sapiens

- the compound inhibits the reaction [TNF protein results in increased expression of SERPINE1 mRNA] (PMID 16317058)
- delta-hexachlorocyclohexane inhibits the reaction [the compound binds to SHBG protein] (PMID 9171990)
- Hexachlorocyclohexane inhibits the reaction [the compound binds to SHBG protein] (PMID 9171990)
- nonylphenol inhibits the reaction [the compound binds to SHBG protein] (PMID 9171990)
- o,p'-DDT inhibits the reaction [the compound binds to SHBG protein] (PMID 9171990)
- Pentachlorophenol inhibits the reaction [the compound binds to SHBG protein] (PMID 9171990)
- Etoposide inhibits the reaction [the compound results in increased expression of SLC45A3 mRNA] (PMID 20601956)
- merbarone inhibits the reaction [the compound results in increased expression of SLC45A3 mRNA] (PMID 20601956)
- TOP2B protein promotes the reaction [the compound results in increased expression of SLC45A3 mRNA] (PMID 20601956)
- evodiamine inhibits the reaction [the compound results in increased phosphorylation of SRC protein] (PMID 34713388)
- vinclozolin inhibits the reaction [the compound results in increased expression of SRD5A1 mRNA] (PMID 25324206)
- 2-(2-amino-3-methoxyphenyl)-4H-1-benzopyran-4-one inhibits the reaction [the compound results in increased expression of STK39 mRNA] (PMID 17131305)
- [Dichlorodiphenyl Dichloroethylene co-treated with the compound co-treated with Estradiol] results in increased expression of TFF1 mRNA (PMID 18275596)
- the compound binds to and results in increased activity of THRB protein (PMID 33049310)
- bicalutamide inhibits the reaction [the compound inhibits the reaction [Lipopolysaccharides results in increased expression of TLR4 mRNA]] (PMID 16317058)
- the compound inhibits the reaction [Lipopolysaccharides results in increased expression of TLR4 mRNA] (PMID 16317058)
- the compound inhibits the reaction [TNF protein results in increased expression of TLR4 mRNA] (PMID 16317058)
- bicalutamide inhibits the reaction [the compound results in increased expression of TMEFF2 protein] (PMID 23405127)
- Dactinomycin inhibits the reaction [the compound results in increased expression of TMEFF2 mRNA] (PMID 23405127)
- TMEFF2 5' UTR affects the reaction [the compound results in increased expression of TMEFF2 protein] (PMID 23405127, 23405127)
- alpha-terthienyl inhibits the reaction [the compound results in increased expression of TMPRSS2 mRNA] (PMID 35691152)
- bicalutamide inhibits the reaction [the compound results in increased expression of TMPRSS2 mRNA] (PMID 23708653, 28757136)
- Etoposide inhibits the reaction [the compound results in increased expression of TMPRSS2 mRNA] (PMID 20601956)
- merbarone inhibits the reaction [the compound results in increased expression of TMPRSS2 mRNA] (PMID 20601956)
- palbociclib promotes the reaction [the compound results in increased expression of TMPRSS2 mRNA] (PMID 23708653)
- TOP2B protein promotes the reaction [the compound results in increased expression of TMPRSS2 mRNA] (PMID 20601956)
- bicalutamide inhibits the reaction [the compound results in decreased expression of TMSB4X mRNA] (PMID 17916567)
- bicalutamide inhibits the reaction [the compound inhibits the reaction [TNF protein results in increased expression of VCAM1 mRNA]] (PMID 16317058)
- the compound inhibits the reaction [TNF protein results in increased expression of VCAM1 mRNA] (PMID 16317058)
- the compound inhibits the reaction [TNF protein results in increased expression of VCAM1 protein] (PMID 16317058)
- [Lipopolysaccharides co-treated with the compound] results in increased secretion of TNF protein (PMID 27239218)
- TNF protein results in increased susceptibility to the compound (PMID 11241555)
- Flutamide inhibits the reaction [the compound results in decreased expression of TNFRSF11B protein] (PMID 17189957)
- Estradiol promotes the reaction [UGT2B15 protein results in increased glucuronidation of the compound] (PMID 16690804)
- Fulvestrant inhibits the reaction [the compound results in increased expression of UGT2B15 mRNA] (PMID 16690804)
- UGT2B15 protein results in increased glucuronidation of the compound (PMID 16690804, 8399210)
- UGT2B17 protein results in increased metabolism of the compound (PMID 8798464)
- bicalutamide inhibits the reaction [the compound inhibits the reaction [Lipopolysaccharides results in increased expression of VCAM1 mRNA]] (PMID 16317058)
- the compound inhibits the reaction [Lipopolysaccharides results in increased expression of VCAM1 mRNA] (PMID 16317058)
- the compound inhibits the reaction [Lipopolysaccharides results in increased expression of VCAM1 protein] (PMID 16317058)

Effects on cell and tissue processes:
- bicalutamide inhibits the reaction [the compound results in decreased adipose tissue development], in Adipocytes (PMID 18801408)
- the compound results in decreased adipose tissue development, in Adipocytes (PMID 18801408)
- [17-(5'-isoxazolyl)androsta-4,16-dien-3-one results in decreased androgen biosynthetic process] which results in decreased chemical synthesis of the compound, in Prostate, Cell Line, Tumor (PMID 11118046)
- [20-hydroximino-4,16-pregnadien-3-one results in decreased androgen biosynthetic process] which results in decreased chemical synthesis of the compound, in Prostate, Cell Line, Tumor (PMID 11118046)
- [4,16-androstadien-3-one analog results in decreased androgen biosynthetic process] which results in decreased chemical synthesis of the compound, in Prostate, Cell Line, Tumor (PMID 11118046)
- [androsta-5,16-dien-3 beta-ol analog results in decreased androgen biosynthetic process] which results in decreased chemical synthesis of the compound, in Prostate, Cell Line, Tumor (PMID 11118046)
- [Finasteride results in decreased androgen biosynthetic process] which results in decreased chemical synthesis of the compound, in Prostate, Cell Line, Tumor (PMID 11118046)
- [Pregnadienes analog results in decreased androgen biosynthetic process] which results in decreased chemical synthesis of the compound, in Prostate, Cell Line, Tumor (PMID 11118046)
- [[Goserelin co-treated with bicalutamide] affects androgen metabolic process] which results in decreased abundance of the compound, in Serum (PMID 24323034)
- [[Goserelin co-treated with Dutasteride] affects androgen metabolic process] which results in decreased abundance of the compound, in Prostate (PMID 24323034)
- [[Goserelin co-treated with Dutasteride] affects androgen metabolic process] which results in decreased abundance of the compound, in Serum (PMID 24323034)
- [[Goserelin co-treated with Dutasteride co-treated with bicalutamide] affects androgen metabolic process] which results in decreased abundance of the compound, in Prostate (PMID 24323034)
- [[Goserelin co-treated with Dutasteride co-treated with bicalutamide] affects androgen metabolic process] which results in decreased abundance of the compound, in Serum (PMID 24323034)
- [[Goserelin co-treated with Dutasteride co-treated with bicalutamide co-treated with Ketoconazole] affects androgen metabolic process] which results in decreased abundance of the compound, in Prostate (PMID 24323034)
- [[Goserelin co-treated with Dutasteride co-treated with bicalutamide co-treated with Ketoconazole] affects androgen metabolic process] which results in decreased abundance of the compound, in Serum (PMID 24323034)
- [Butylated Hydroxyanisole co-treated with Butylated Hydroxytoluene] inhibits the reaction [the compound results in increased androgen receptor signaling pathway], in Mammary Glands, Human, Epithelial Cells, Cell Line, Tumor (PMID 26812027)
- Butylated Hydroxyanisole inhibits the reaction [the compound results in increased androgen receptor signaling pathway], in Mammary Glands, Human, Epithelial Cells, Cell Line, Tumor (PMID 26812027)
- Butylated Hydroxytoluene inhibits the reaction [the compound results in increased androgen receptor signaling pathway], in Mammary Glands, Human, Epithelial Cells, Cell Line, Tumor (PMID 26812027)
- [butylparaben co-treated with Butylated Hydroxyanisole] inhibits the reaction [the compound results in increased androgen receptor signaling pathway], in Mammary Glands, Human, Epithelial Cells, Cell Line, Tumor (PMID 26812027)
- [butylparaben co-treated with Butylated Hydroxytoluene] inhibits the reaction [the compound results in increased androgen receptor signaling pathway], in Mammary Glands, Human, Epithelial Cells, Cell Line, Tumor (PMID 26812027)
- butylparaben inhibits the reaction [the compound results in increased androgen receptor signaling pathway], in Mammary Glands, Human, Epithelial Cells, Cell Line, Tumor (PMID 26812027)
- the compound results in increased androgen receptor signaling pathway, in Mammary Glands, Human, Epithelial Cells, Cell Line, Tumor (PMID 26812027)
- the compound results in increased androgen receptor signaling pathway, in Osteoblasts, Cell Line, Tumor (PMID 26022396)
- the compound results in increased androgen receptor signaling pathway, in Mesenchymal Stem Cells, Cell Line, Tumor (PMID 26878642)
- bicalutamide inhibits the reaction [the compound results in decreased apoptotic process], in Ovary, Cells, Cultured (PMID 15474077)
- the compound inhibits the reaction [Curcumin promotes the reaction [Quercetin results in increased apoptotic process]], in Pancreas, Cell Line, Tumor (PMID 27132804)
- the compound inhibits the reaction [Quercetin promotes the reaction [Curcumin results in increased apoptotic process]], in Pancreas, Cell Line, Tumor (PMID 27132804)
- the compound results in decreased apoptotic process, in Ovary, Cells, Cultured (PMID 15474077)
- the compound results in increased apoptotic process, in Granulosa Cells, Cell Line, Transformed (PMID 39332622)
- the compound results in increased cell chemotaxis, in Prostate, Cell Line, Tumor (PMID 34713388)
- evodiamine inhibits the reaction [the compound results in increased cell chemotaxis], in Prostate, Cell Line, Tumor (PMID 34713388)
- SRC protein inhibits the reaction [evodiamine inhibits the reaction [the compound results in increased cell chemotaxis]], in Prostate, Cell Line, Tumor (PMID 34713388)
- the compound results in decreased cell cycle, in Prostate, Epithelial Cells, Cell Line (PMID 20945400)
- the compound results in increased cell migration, in Prostate, Cell Line, Tumor (PMID 34713388)
- evodiamine inhibits the reaction [the compound results in increased cell migration], in Prostate, Cell Line, Tumor (PMID 34713388)
- SRC protein inhibits the reaction [evodiamine inhibits the reaction [the compound results in increased cell migration]], in Prostate, Cell Line, Tumor (PMID 34713388)
- 2,2-bis(4-(2,3-dihydroxypropoxy)phenyl)propane inhibits the reaction [the compound results in increased cell population proliferation], in Prostate, Cell Line, Tumor (PMID 25669987)
- 6-(3,4-dihydro-1H-isoquinolin-2-yl)-N-(6-methylpyridin-2-yl)nicotinamide analog inhibits the reaction [the compound results in increased cell population proliferation], in Prostate, Cell Line, Tumor (PMID 27720946)
- bisphenol S inhibits the reaction [the compound results in increased cell population proliferation], in Prostate, Cell Line, Tumor (PMID 28916285)
- Curcumin inhibits the reaction [the compound results in increased cell population proliferation], in Prostate, Cell Line, Tumor (PMID 21134073)
- the compound inhibits the reaction [[Curcumin co-treated with Quercetin] results in decreased cell population proliferation], in Pancreas, Cell Line, Tumor (PMID 27132804)
- the compound results in increased cell population proliferation, in Prostate, Cell Line, Tumor (PMID 21134073, 25669987, 27720946)
- the compound results in increased cell population proliferation, in Prostate, Epithelial Cells, Cell Line, Tumor (PMID 28916285)
- EPI 001 inhibits the reaction [the compound results in increased cell population proliferation], in Prostate, Cell Line, Tumor (PMID 25669987)
- evodiamine inhibits the reaction [the compound results in increased cell population proliferation], in Prostate, Cell Line, Tumor (PMID 34713388)
- SRC protein inhibits the reaction [evodiamine inhibits the reaction [the compound results in increased cell population proliferation]], in Prostate, Cell Line, Tumor (PMID 34713388)
- the compound results in decreased cellular hypotonic response, in Granulosa Cells, Cells, Cultured (PMID 20378617)
- [the compound results in decreased cellular hypotonic response] which results in decreased positive regulation of cell volume, in Granulosa Cells, Cells, Cultured (PMID 20378617)
- [Cadmium Chloride results in increased abundance of Cadmium] inhibits the reaction [the compound results in increased cellular metabolic process], in Human Umbilical Vein Endothelial Cells (PMID 30478740)
- the compound results in increased cellular metabolic process, in Prostate, Cell Line, Tumor (PMID 34713388)
- the compound results in increased cellular metabolic process, in Human Umbilical Vein Endothelial Cells (PMID 30478740)
- evodiamine inhibits the reaction [the compound results in increased cellular metabolic process], in Prostate, Cell Line, Tumor (PMID 34713388)
- SRC protein inhibits the reaction [evodiamine inhibits the reaction [the compound results in increased cellular metabolic process]], in Prostate, Cell Line, Tumor (PMID 34713388)
- [vinclozolin co-treated with the compound] results in increased cellular metabolic process, in Prostate, Cell Line, Tumor (PMID 35595151)
- bisphenol A inhibits the reaction [[the compound results in increased import into nucleus] which affects the localization of AR protein], in CHO Cells (PMID 31415812)
- the compound results in increased import into nucleus, in CHO Cells (PMID 31415812)
- [the compound results in increased import into nucleus] which affects the localization of AR protein, in CHO Cells (PMID 31415812)
- the compound inhibits the reaction [INS protein results in increased lipid biosynthetic process], in Adipocytes (PMID 18801408)
- the compound promotes the reaction [Colforsin results in increased lipid catabolic process], in Adipocytes (PMID 18801408)
- [the compound affects regulation of mitochondrial membrane potential] which results in increased membrane depolarization, in Granulosa Cells, Cell Line, Transformed, Mitochondria (PMID 39332622)
- the compound results in increased membrane depolarization, in Granulosa Cells, Cell Line, Transformed, Mitochondria (PMID 39332622)
- the compound results in decreased mitochondrion organization, in Granulosa Cells, Cell Line, Transformed, Mitochondria (PMID 39332622)
- [2,2',3,3',4,4',5-heptachlorobiphenyl results in increased negative regulation of DNA-binding transcription factor activity] which results in decreased susceptibility to the compound, in Osteoblasts, Cell Line, Tumor (PMID 26022396)
- [2,3',4,4',5-pentachlorobiphenyl results in increased negative regulation of DNA-binding transcription factor activity] which results in decreased susceptibility to the compound, in Osteoblasts, Cell Line, Tumor (PMID 26022396)
- [3,4,5,3',4'-pentachlorobiphenyl results in increased negative regulation of DNA-binding transcription factor activity] which results in decreased susceptibility to the compound, in Osteoblasts, Cell Line, Tumor (PMID 26022396)
- [Aldrin results in increased negative regulation of DNA-binding transcription factor activity] which results in decreased susceptibility to the compound, in Osteoblasts, Cell Line, Tumor (PMID 26022396)
- [alpha-hexachlorocyclohexane results in increased negative regulation of DNA-binding transcription factor activity] which results in decreased susceptibility to the compound, in Osteoblasts, Cell Line, Tumor (PMID 26022396)
- [Benzo(a)pyrene results in increased negative regulation of DNA-binding transcription factor activity] which results in decreased susceptibility to the compound, in Osteoblasts, Cell Line, Tumor (PMID 26022396)
- [beta-hexachlorocyclohexane results in increased negative regulation of DNA-binding transcription factor activity] which results in decreased susceptibility to the compound, in Osteoblasts, Cell Line, Tumor (PMID 26022396)
- [Chlordan results in increased negative regulation of DNA-binding transcription factor activity] which results in decreased susceptibility to the compound, in Osteoblasts, Cell Line, Tumor (PMID 26022396)
- [DDT results in increased negative regulation of DNA-binding transcription factor activity] which results in decreased susceptibility to the compound, in Osteoblasts, Cell Line, Tumor (PMID 26022396)
- [delta-hexachlorocyclohexane results in increased negative regulation of DNA-binding transcription factor activity] which results in decreased susceptibility to the compound, in Osteoblasts, Cell Line, Tumor (PMID 26022396)
- [Dichlorodiphenyldichloroethane results in increased negative regulation of DNA-binding transcription factor activity] which results in decreased susceptibility to the compound, in Osteoblasts, Cell Line, Tumor (PMID 26022396)
- [Dichlorodiphenyl Dichloroethylene results in increased negative regulation of DNA-binding transcription factor activity] which results in decreased susceptibility to the compound, in Osteoblasts, Cell Line, Tumor (PMID 26022396)
- [Dieldrin results in increased negative regulation of DNA-binding transcription factor activity] which results in decreased susceptibility to the compound, in Osteoblasts, Cell Line, Tumor (PMID 26022396)
- [Endrin results in increased negative regulation of DNA-binding transcription factor activity] which results in decreased susceptibility to the compound, in Osteoblasts, Cell Line, Tumor (PMID 26022396)
- [Heptachlor results in increased negative regulation of DNA-binding transcription factor activity] which results in decreased susceptibility to the compound, in Osteoblasts, Cell Line, Tumor (PMID 26022396)
- [Hexachlorocyclohexane results in increased negative regulation of DNA-binding transcription factor activity] which results in decreased susceptibility to the compound, in Osteoblasts, Cell Line, Tumor (PMID 26022396)
- [o,p'-DDT results in increased negative regulation of DNA-binding transcription factor activity] which results in decreased susceptibility to the compound, in Osteoblasts, Cell Line, Tumor (PMID 26022396)
- [PCB 180 results in increased negative regulation of DNA-binding transcription factor activity] which results in decreased susceptibility to the compound, in Osteoblasts, Cell Line, Tumor (PMID 26022396)
- [Pesticides results in increased negative regulation of DNA-binding transcription factor activity] which results in decreased susceptibility to the compound, in Osteoblasts, Cell Line, Tumor (PMID 26022396)
- [phenanthrene results in increased negative regulation of DNA-binding transcription factor activity] which results in decreased susceptibility to the compound, in Osteoblasts, Cell Line, Tumor (PMID 26022396)
- [pyrene results in increased negative regulation of DNA-binding transcription factor activity] which results in decreased susceptibility to the compound, in Osteoblasts, Cell Line, Tumor (PMID 26022396)
- [Soil Pollutants results in increased negative regulation of DNA-binding transcription factor activity] which results in decreased susceptibility to the compound, in Osteoblasts, Cell Line, Tumor (PMID 26022396)
- [Toxaphene results in increased negative regulation of DNA-binding transcription factor activity] which results in decreased susceptibility to the compound, in Osteoblasts, Cell Line, Tumor (PMID 26022396)
- the compound results in increased positive regulation of cell migration, in Prostate, Cell Line, Tumor (PMID 26804032)
- the compound results in increased positive regulation of cell migration, in Prostate, Epithelial Cells, Cell Line, Tumor (PMID 29462692)
- 17-(5'-isoxazolyl)androsta-4,16-dien-3-one inhibits the reaction [the compound results in increased positive regulation of cell population proliferation], in Prostate, Cell Line, Tumor (PMID 11118046)
- 20-hydroximino-4,16-pregnadien-3-one inhibits the reaction [the compound results in increased positive regulation of cell population proliferation], in Prostate, Cell Line, Tumor (PMID 11118046)
- 4,16-androstadien-3-one analog inhibits the reaction [the compound results in increased positive regulation of cell population proliferation], in Prostate, Cell Line, Tumor (PMID 11118046)
- androsta-5,16-dien-3 beta-ol analog inhibits the reaction [the compound results in increased positive regulation of cell population proliferation], in Prostate, Cell Line, Tumor (PMID 11118046)
- Benomyl inhibits the reaction [the compound results in increased positive regulation of cell population proliferation], in Prostate, Cell Line, Tumor (PMID 25324206)
- bicalutamide inhibits the reaction [the compound results in increased positive regulation of cell population proliferation], in Prostate, Cell Line, Tumor (PMID 26804032)
- the compound results in increased positive regulation of cell population proliferation, in Prostate, Cell Line, Tumor (PMID 11118046, 25324206, 25846647)
- the compound results in increased positive regulation of cell population proliferation, in Prostate, Epithelial Cells, Cell Line, Tumor (PMID 29462692)
- Finasteride inhibits the reaction [the compound results in increased positive regulation of cell population proliferation], in Prostate, Cell Line, Tumor (PMID 11118046)
- Pregnadienes analog inhibits the reaction [the compound results in increased positive regulation of cell population proliferation], in Prostate, Cell Line, Tumor (PMID 11118046)
- prochloraz inhibits the reaction [the compound results in increased positive regulation of cell population proliferation], in Prostate, Cell Line, Tumor (PMID 25324206)
- vinclozolin inhibits the reaction [the compound results in increased positive regulation of cell population proliferation], in Prostate, Cell Line, Tumor (PMID 25324206)
- the compound results in increased positive regulation of protein import into nucleus, in HeLa Cells (PMID 29556062)
- [the compound results in increased positive regulation of protein import into nucleus] which affects the localization of AR protein, in HeLa Cells (PMID 29556062)
- the compound results in increased protein import into nucleus, in HEK293 Cells (PMID 37059213)
- [the compound results in increased protein import into nucleus] which results in increased import of AR protein, in HEK293 Cells (PMID 37059213)
- metconazole inhibits the reaction [[the compound results in increased protein import into nucleus] which results in increased import of AR protein], in HEK293 Cells (PMID 37059213)
- the compound results in increased reactive oxygen species metabolic process, in Granulosa Cells, Cell Line, Transformed (PMID 39332622)
- [the compound results in increased reactive oxygen species metabolic process] which results in increased abundance of Reactive Oxygen Species, in Granulosa Cells, Cell Line, Transformed (PMID 39332622)
- the compound affects regulation of androgen receptor signaling pathway, in Prostate, Cell Line, Tumor (PMID 27994731)
- triptophenolide inhibits the reaction [the compound affects regulation of androgen receptor signaling pathway], in Prostate, Cell Line, Tumor (PMID 27994731)
- the compound affects regulation of mitochondrial membrane potential, in Granulosa Cells, Cell Line, Transformed, Mitochondria (PMID 39332622)
- the compound inhibits the reaction [[Quercetin co-treated with Curcumin] affects regulation of mitochondrial membrane potential], in Pancreas, Cell Line, Tumor (PMID 27132804)
- [[Polystyrenes results in increased abundance of Microplastics] which affects steroid metabolic process] which results in increased secretion of the compound, in Adrenal Glands, Cell Line, Tumor (PMID 39243830)

Compound: Dihydrotestosterone (MeSH D013196)
